Organism: Homo sapiens
Location: Mitochondrion membrane; Multi-pass membrane protein
General function: Involved in cation transmembrane transporter activity
Specific function: Potential iron transporter
Domains: Mtc (PF03820)

Associated metabolites:
Fe2+

Gene Ontology:
Component: cell part; membrane
Function: transporter activity; cation transmembrane transporter activity; ion transmembrane transporter activity; substrate-specific transmembrane transporter activity; transmembrane transporter activity
Process: transmembrane transport; cation transport; ion transport; transport; establishment of localization

References:
PMID 14702039, PMID 15489334

Protein: Sideroflexin-2 (gene SFXN2, UniProt Q96NB2, HMDBP08692, locus 10q24.32)